# The Mitochondrial Inner Membrane i-AAA Protease Complex (MIMP) Family (TC 3.A.29)

Transporter Classification Database family. Class 3: Primary Active Transporters; subclass 3.A: P-P-bond-hydrolysis-driven transporters. Superfamily: AAA-ATPase Superfamily.

The Mitochondrial Inner Membrane i-AAA Protease Complex (MIMP) Family

The mitochondrial inner membrane i-AAA protease supercomplex is required for mitochondrial inner membrane protein insertion, degradation and turnover. It is important to maintain the integrity of the mitochondrial compartment and is required both for the degradation of unassembled subunit 2 of cytochrome c oxidase (COX2) and for efficient assembly of the mitochondrial respiratory chain. It binds unfolded substrates in an ATPase-independent manner. Binding of folded COX2, a physiological substrate, requires an active ATPase, but when COX2 is destabilized, an active ATPase is no longer necessary. Central pore mutants of Yta11 (Yme1, OSD1) have been isoated (Graef and Langer 2006; Dunn et al. 2006). Family 9.B.307 was transfered to Family 3.A.29, and protein entries 9.B.307.1.1, 1.2 and 1.3 became proteins 3.A.29.1.4, 1.5 and 1.6.

Precursors of β-barrel and α-helical proteins are transported into the outer membrane via distinct import routes. The translocase of the outer membrane (TOM complex; TC# 3.A.8) transports β-barrel precursors across the outer membrane, and the sorting and assembly machinery (SAM complex; also 3.A.8) inserts them into the target membrane. The mitochondrial import (MIMP) complex (this family) constitutes the major integration site for alpha-helical embedded proteins. The import of some MIM-substrates involves TOM receptors, while others are imported in a TOM-independent manner. Thus, TOM, SAM and MIM complexes dynamically interact to import a large set of different proteins and to coordinate their assembly into protein complexes (Gupta and Becker 2020).

Protein complexes involved in respiration, ATP synthesis, and protein import reside in the mitochondrial inner membrane. The m-AAA protease, a conserved hetero-hexameric AAA (ATPase associated with diverse cellular activities) protease, composed of the Yta10, Yta11 and Yta12 proteins, regulates mitochondrial proteostasis by mediating protein maturation and degradation. It also recognizes and mediates the dislocation of membrane-embedded substrates, including foreign transmembrane (TM) segments. The Yta10 TMS2 domain is essential for membrane dislocation for only a subset of substrates, whereas the Yta12 TMS2 domain is essential for membrane dislocation for all tested substrates, suggesting different roles of the TM domains in these two m-AAA protease subunits. m-AAA protease-mediated membrane dislocation was impaired in the presence of a large downstream hydrophilic moiety in a membrane substrate, suggesting that the m-AAA protease cannot dislocate large hydrophilic domains across the membrane. Thus, membrane dislocation depends on the TMSs (Lee et al. 2017).

Cellular proteomes are dynamic and adjusted to permanently changing conditions by ATP-fueled proteolytic machineries. Among the five AAA+ proteases in Escherichia coli, FtsH is the only essential membrane-anchored metalloprotease. FtsH is a homohexamer that uses its ATPase domain to unfold and translocate substrates that are subsequently degraded without the need of ATP in the proteolytic chamber of the protease domain (Bittner et al. 2017). FtsH eliminates misfolded proteins in the context of general quality control and properly folded proteins for regulatory reasons. Trapping approaches have revealed a number of novel FtsH substrates. The review by Bittner et al. 2017 summarizes the substrate diversity of FtsH and presents details on the diverse recognition principles of three well-characterized substrates: LpxC, the key enzyme of lipopolysaccharide biosynthesis; RpoH, the alternative heat-shock sigma factor and YfgM, a bifunctional membrane protein implicated in periplasmic chaperone functions and cytoplasmic stress adaptation.

Crystal structures of a transmembrane helix-lacking FtsH construct from Aquifex aeolicus have been determined at 2.9 Å (Uthoff and Baumann 2018). The FtsH hexamer is created from two different subunits of the asymmetric unit by the three-fold symmetry of the crystals. Similar to other published structures, all subunits are loaded with ADP, and the two subunits in the asymmetric unit resemble the already known open and closed conformations. Within the ATPase cycle, while the whole subunit switches from the opened to the closed state, pore loop-1 interacts with the substrate and translocates it into the proteolytic chamber. An inactive conformation of the pore loop allows the closed conformation to switch back to the opened state without pushing the substrate out again. This reveals how this new pore loop conformation is induced and how it is linked to the intersubunit signalling network (Uthoff and Baumann 2018).

AAA+ proteases are degradation machines that use ATP hydrolysis to unfold protein substrates and translocate them through a central pore towards a degradation chamber. FtsH, a membrane-anchored AAA+ protease, plays a vital role in membrane protein quality control. Fully active FtsH dodecamers consist of two FtsH hexamers in a single detergent micelle. The striking tilted conformation of the cytosolic domain in the FtsH dodecamer, visualized by negative stain TEM, suggests lateral substrate entry between membrane and cytosolic domains. Such a substrate path was resolved in the cryo-EM structure of the FtsH hexamer (Carvalho et al. 2020). By mapping the available structural information and structure predictions for the TMSs to the amino acid sequence, a linker of ~20 residues between the second TMS and the cytosolic domain was identiied. This unique polypeptide appears to be highly flexible, and turned out to be essential for proper functioning of FtsH (Carvalho et al. 2020).